MNXR171945: reaction in the MetaNetX namespace

Reaction: (9Z)-octadecenoate + taurine = N-(9Z-octadecenoyl)-taurine + H2O
Mass and charge balanced.
Compounds:
- (9Z)-octadecenoate (MNXM1364393; chebi:30823), C18H33O2, charge -1, SMILES CCCCCCCC/C=C\CCCCCCCC(=O)[O-]
- taurine (MNXM282; chebi:507393), C2H7NO3S, charge 0, SMILES [NH3+]CCS(=O)(=O)[O-]
- N-(9Z-octadecenoyl)-taurine (MNXM63928; chebi:146191), C20H38NO4S, charge -1, SMILES CCCCCCCC/C=C\CCCCCCCC(=O)NCCS(=O)(=O)[O-]
- H2O (WATER; mnx:WATER), H2O, charge 0, SMILES [H]O[H]

The same reaction in each source database:
- Rhea 63148: N-(9Z-octadecenoyl)-taurine + H2O = taurine + (9Z)-octadecenoate
